Equation: adenosine 5'-phosphosulfate + H2O = sulfate + AMP + 2 H(+)
Participants:
- adenosine 5'-phosphosulfate [5'-adenylyl sulfate(2−)]: CHEBI:58243; formula C10H12N5O10PS, charge -2; SMILES Nc1ncnc2c1ncn2[C@@H]1O[C@H](COP(=O)([O-])OS(=O)(=O)[O-])[C@@H](O)[C@H]1O
- H2O [water]: CHEBI:15377; formula H2O, charge 0; SMILES O
- sulfate: CHEBI:16189; formula O4S, charge -2; SMILES O=S(=O)([O-])[O-]
- AMP [adenosine 5'-monophosphate(2−)]: CHEBI:456215; formula C10H12N5O7P, charge -2; SMILES Nc1ncnc2c1ncn2[C@@H]1O[C@H](COP(=O)([O-])[O-])[C@@H](O)[C@H]1O
- 2 x H(+) [hydron]: CHEBI:15378; formula H, charge 1; SMILES [H+]
Reaction SMILES (left to right): NC1=NC=NC2=C1N=CN2[C@@H]1O[C@H](COP(=O)([O-])OS(=O)(=O)[O-])[C@@H](O)[C@H]1O.[H]O[H]>>O=S(=O)([O-])[O-].NC1=NC=NC2=C1N=CN2[C@@H]1O[C@H](COP(=O)([O-])[O-])[C@@H](O)[C@H]1O.[H+].[H+]
Status: approved, chemically balanced.

Enzymes curated in Swiss-Prot (8 proteins, 5 organisms):
- Arabidopsis thaliana (Mouse-ear cress): HINT3 (F4K1R2; experimental; PMID:19896942); FHIT (F4KEV7; experimental; PMID:18694747); HINT4 (Q84VV6; experimental; PMID:19896942); HINT1 (Q8GUN2; experimental; PMID:19896942)
- Homo sapiens (Human): FHIT (P49789; experimental; PMID:18694747)
- Bos taurus (Bovine): FHIT (Q1KZG4; by similarity)
- Mus musculus (Mouse): Fhit (O89106; by similarity)
- Rattus norvegicus (Rat): Fhit (Q9JIX3; by similarity)

Literature: PMID:19896942, PMID:18694747, PMID:5801298

Enzyme classification: EC 3.6.2.1, adenylylsulfatase
Gene Ontology function: GO:0047627 adenylylsulfatase activity
Cross-references: MetaCyc ADENYLYLSULFATASE-RXN; KEGG R00531
Rhea entry RHEA:17041.
